Coenzyme F0 biosynthesis in Nostoc punctiforme (strain ATCC 29133 / PCC 73102)

Class: Cofactor biosynthesis

Member: 5-amino-6-(D-ribitylamino)uracil--L-tyrosine 4-hydroxyphenyl transferase, gene cofH (Npun_R6205), UniProt B2IW30, EC 2.5.1.147
  5-amino-6-(D-ribitylamino)uracil + L-tyrosine + S-adenosyl-L-methionine = 5-amino-5-(4-hydroxybenzyl)-6-(D-ribitylimino)-5,6-dihydrouracil + 2-iminoacetate + 5'-deoxyadenosine + L-methionine + H(+) [RHEA:55200]
  Cofactors: [4Fe-4S] cluster
  Function: Catalyzes the radical-mediated synthesis of 5-amino-5-(4-hydroxybenzyl)-6-(D-ribitylimino)-5,6-dihydrouracil from 5-amino-6-(D-ribitylamino)uracil and L-tyrosine.
  Evidence for the pathway: by sequence model
